Type: complex
Organism: Homo sapiens

Curated causal relations that act on it:
- D-serine (small molecule) up-regulates the activity of [this complex] by chemical activation.
  Evidence (PMID 12393813; Homo sapiens, astroglial cell): D-serine acts in concert with L-glutamate (triangles) to activate NMDA receptors D-serine released from astrocytes seems to be an endogenous ligand of the N-methyl-D-aspartate (NMDA) receptor (3, 8). Depletion of endogenous D-serine in slices and cultured cells strongly diminishes NMDA receptor responses measured biochemically and electrophysiologically
- glutamic acid (small molecule) up-regulates the activity of [this complex] by chemical activation.
  Evidence (PMID 12871085; Homo sapiens): The NMDA receptor, a ligand-gated ion channel composed of the NR1 and NR2 subunits, is located mainly at synapses of CNS neurons. Each receptor has two binding sites for glycine and two binding sites for glutamate
- DLG3 (MAGUK scaffold protein DLG3) up-regulates the activity of [this complex] by relocalization.
  Evidence (PMID 32904533; central nervous system): DLG3 plays a critical role in clustering of NMDA receptors at excitatory synapses.
- GRIN1 (Glutamate receptor ionotropic, NMDA 1) is a component of [this complex].
  Evidence (PMID 12871085; Homo sapiens, neuron): The NMDA receptor, a ligand-gated ion channel composed of the NR1 and NR2 subunits, is located mainly at synapses of CNS neurons. The NMDA receptor subtypes are encoded by three gene families that process mRNA transcripts to yield six distinct subunits (NR1, NR2A-2D, NR3A). Receptors are thought to be tetrameric complexes of two NR1 and two NR2 subunits
- GRIN2A (Glutamate receptor ionotropic, NMDA 2A) is a component of [this complex].
  Evidence (PMID 12871085; Homo sapiens, neuron): The NMDA receptor, a ligand-gated ion channel composed of the NR1 and NR2 subunits, is located mainly at synapses of CNS neurons. The NMDA receptor subtypes are encoded by three gene families that process mRNA transcripts to yield six distinct subunits (NR1, NR2A-2D, NR3A). Receptors are thought to be tetrameric complexes of two NR1 and two NR2 subunits

Regulated entity: NMDA receptor_2A
Identifier: SIGNOR-C347
Members: GRIN1, GRIN2A